p-Chloromercuribenzoic Acid
Mus musculus, Comparative Toxicogenomics Database, MeSH D020245

P-Chloromercuribenzoic Acid affects the expression of mRNA:
- Tuba1a (PMID 27015953)

Effects on cell and tissue processes:
- p-Chloromercuribenzoic Acid affects cellular response to stress, in Skin, Cell Line, Tumor (PMID 3093479)
- p-Chloromercuribenzoic Acid results in increased positive regulation of cell death, in Embryonic Stem Cells, Cells, Cultured (PMID 27015953)
- p-Chloromercuribenzoic Acid results in increased positive regulation of cell death, in Neural Stem Cells, Cells, Cultured (PMID 27015953)
